S1PC induces the degradation of MyD88 and Pax5 by activating autophagy
Regulation of immune response by S−1-propenylcysteine through autophagy-mediated protein degradation. Jun-Ichiro Suzuki, et al. Exp Ther Med. 2020 Feb;19(2):1570-1573. PMC6966193, F2

S1PC induces the degradation of MyD88 and Pax5 by activating autophagy. S1PC directly denatures MyD88 and then induces the formation of protein aggregates by the lysine acetylation and ubiquitination. S1PC triggers the degradation of MyD88 by inducing AMPK-mediated autophagy activation. Consequently, the degradation of MyD88 inhibits TLR signaling pathway (left part of diagram). S1PC induces the phosphorylation of ERK1/2 and triggers AMPK-induced autophagy activation. Pax5 is phosphorylated by ERK1/2 and then is degraded by autophagy. Therefore, the degradation of Pax5 induces the expression of Xbp1 mRNA and triggered the differentiation of B cells into IgA-producing cells (right part of diagram). S1PC, S−1-propenylcysteine; MyD88, myeloid differentiation response protein 88; AMPK, AMP-activated protein kinase; TLR, Toll-like receptor; ERK1/2, extracellular-regulated kinase 1/2; Pax5, paired box protein 5; Xbp1, X-box binding protein 1; IRAK4, interleukin 1 receptor associated kinase 4.

Automatic matches of the figure's words to Homo sapiens gene names (unchecked): MYD88, IRAK4, XBP1, PAX5, CCL2
